Pathway figure: Pathogenesis of antibody‐mediated rejection and potential therapeutic targets
Paper: The therapeutic challenge of late antibody‐mediated kidney allograft rejection. Georg A. Böhmig, et al. Transpl Int. 2019 Aug;32(8):775-788. PMC6850109, F1
Candidate Homo sapiens genes, from OCR of the figure and alias matching: CD38, CD40, CP, C5, IDE

Caption: Pathogenesis of antibody‐mediated rejection and potential therapeutic targets. A primary trigger of B cell alloimmunity may be the interaction of follicular T helper cells with naive B cells. This leads to B cell proliferation and differentiation, and the generation of B memory cells and antibody‐producing plasma cells. Binding of alloantibodies to the endothelium may trigger direct signalling, induce Fc gamma receptor (FcγR) dependent cellular effects, such as natural killer (NK) cell (and macrophage) activation, and trigger complement activation via the classical pathway (CP). Costimulation blockers, monoclonal antibodies (mAb) that target the interleukin‐6 (IL‐6)/IL‐6 receptor (IL‐6R) axis, or B lymphocyte stimulator may prevent proper B cell activation/differentiation and affect the generation or integrity of plasma cells. IL‐6 antagonists may also enhance the formation of regulatory T cells. Proteasome inhibitors and CD38 mAb may deplete alloantibody‐producing plasma cells, the latter affecting also NK cells and regulatory T cells. Complement inhibitors and membrane filtration target the C1 complex, a key component of the CP, or by interference with the terminal component C5 (eculizumab), the formation of the membrane attack complex and anaphylatoxin C5a. The mode of action of intravenous immunoglobulin is multifaceted and may include interference with B and T cell activation, antibody formation and recycling, as well as complement activation.
